Organism: Homo sapiens

Regulation collected from pathway and interaction resources:
1. AR (Androgen receptor) regulates transcription of [this gene product] [HTRIdb; PMID 20610535]

Intercellular roles and location: receptor, transmembrane

Target: SLC66A3
Identifier: Q8N755
Protein name: Solute carrier family 66 member 3